Organism: Lactococcus lactis subsp. lactis (strain IL1403) (Streptococcus lactis)

Sub-pathway: L-seryl-tRNA(Sec) from L-serine and tRNA(Sec)
Step 1 of 1: Serine--tRNA ligase, gene serS (LL1712), UniProt Q9CEX2, EC 6.1.1.11
  tRNA(Ser) + L-serine + ATP = L-seryl-tRNA(Ser) + AMP + diphosphate + H(+) [RHEA:12292]
  tRNA(Sec) + L-serine + ATP = L-seryl-tRNA(Sec) + AMP + diphosphate + H(+) [RHEA:42580]
  Location: Cytoplasm
  Evidence for the pathway: by sequence model

Pathway: selenocysteinyl-tRNA(Sec) biosynthesis (aminoacyl-trna biosynthesis) in Lactococcus lactis subsp. lactis (strain IL1403) (Streptococcus lactis).
